Curated chemical-gene interactions, Comparative Toxicogenomics Database
Organism: organism not stated

The compound results in decreased activity of protein:
- FASN (PMID 17283163)

Compound: 4-methylene-2-octyl-5-oxofuran-3-carboxylic acid (MeSH C406734)
